Data on one enzyme class from the literature (BRENDA) (part 9 of 17)
Reaction: D-glyceraldehyde 3-phosphate + phosphate + NAD+ = 3-phospho-D-glyceroyl phosphate + NADH + H+
Natural substrates and products in Bos taurus: additional information; comment, then products: the enzyme is a GABA(A) receptor kinase linking glycolysis to neuronal inhibition (not stated) [Laschet 2004]; D-glyceraldehyde 3-phosphate + phosphate + NAD+ -> 3-phospho-D-glyceroyl phosphate + NADH + H+ [Baker 2014]
Substrates and products in Bos taurus: D-glyceraldehyde 3-phosphate + phosphate + NAD+ -> 3-phospho-D-glyceroyl phosphate + NADH [Hsu 1990, Kocha 1989, Harris 1976]; 3-phospho-D-glyceroyl phosphate + NADH <=> D-glyceraldehyde 3-phosphate + phosphate + NAD+ [Heinz 1970]; D-glyceraldehyde 3-phosphate + arsenate + NAD+ -> 3-phospho-D-glyceroyl arsenate + NADH [Heinz 1970]; D-glyceraldehyde 3-phosphate + phosphate + NAD+ <=> 3-phospho-D-glyceroyl phosphate + NADH [Heinz 1970]; D-glyceraldehyde 3-phosphate + phosphate + NAD+ <=> 3-phospho-D-glyceroyl phosphate + NADH + H+ [Heinz 1970]; the enzyme is a GABA(A) receptor kinase linking glycolysis to neuronal inhibition; products: (not stated) [Laschet 2004]; D-glyceraldehyde 3-phosphate + phosphate + NAD+ -> 3-phospho-D-glyceroyl phosphate + NADH + H+ [Kuravsky 2007]
Cofactors in Bos taurus: NAD+ [Hsu 1990, Kocha 1989, Harris 1976, Heinz 1970, Kuravsky 2007]; NADH (cofactor) [Heinz 1970]; NAD+ (differing occupancy by NAD, bGAPDH(NAD)4, and bGAPDH(NAD)3 in the homotetramer, structure analysis, overview. Importance of Phe34 in NAD+ binding, Phe34 is stabilized in the presence of NAD+ but displays greater mobility in its absence. The oxidative state of the active site Cys149 residue is regulated by NAD+ binding, because this residue is found oxidized in the absence of dinucleotide. The distance between Cys149 and His176 decreases upon NAD binding and Cys149 remains in a reduced state when NAD+ is bound. Dual side-chain conformations are observed in Ser207 in subunits of O, Q, and R of the bGAPDH(NAD)3. Residues Pro33 and Phe34 form a bottleneck for NAD+ binding) [Baker 2014]
Activators (+) in Bos taurus: 2,3-Dimercaptopropanol (poor activation) [Heinz 1970]; 2-mercaptoethanol (10 mM, 2fold activation of the oxidation of D-glyceraldehyde 3-phosphate) [Heinz 1970]; Cys (10 mM, 2.8fold activation of the oxidation of D-glyceraldehyde 3-phosphate) [Heinz 1970]; dithioerythritol (10 mM, 2fold activation of the oxidation of D-glyceraldehyde 3-phosphate) [Heinz 1970]; EDTA (poor activation) [Heinz 1970]; GSH (poor activation) [Heinz 1970]
Inhibitors (-) in Bos taurus: PCMB [Heinz 1970]
KM in Bos taurus: 0.031 mM for NAD+ (pH 8.9) [Heinz 1970]; 0.19 mM for NAD+ (pH 8.0) [Heinz 1970]; 0.24 mM for D-glyceraldehyde 3-phosphate (pH 8.0) [Heinz 1970]; 0.385 mM for D-glyceraldehyde 3-phosphate (pH 8.9) [Heinz 1970]; 1.54 mM for arsenate (pH 8.9) [Heinz 1970]; 1.7 mM for arsenate (pH 8.0) [Heinz 1970]; 2.9 mM for D-glyceraldehyde 3-phosphate (pH 8.0) [Heinz 1970]; 3.4 mM for phosphate (pH 8.9) [Heinz 1970]; 7.15 mM for phosphate (pH 8.0) [Heinz 1970]; 0.153 mM for D-glyceraldehyde 3-phosphate (pH and temperature not specified in the publication) [Baker 2014]; 0.255 mM for NAD+ (pH and temperature not specified in the publication) [Baker 2014]
Specific activity in Bos taurus: 91.4 µmol/min/mg [Hsu 1990]; 195 µmol/min/mg (brain) [Kocha 1989]; 211 µmol/min/mg (muscle) [Kocha 1989]; 219 µmol/min/mg (heart) [Kocha 1989]; 50.5 µmol/min/mg [Heinz 1970]
Function in Bos taurus: malfunction (substitution of Phe34 with smaller side chain (e.g. Gly or Leu), or polar residue (e.g. Thr) abolishes the NAD+ binding affinity, or reduce the protein's catalytic efficiency) [Baker 2014]; importance of Phe34 in NAD+ binding, Phe34 is stabilized in the presence of NAD+ but displays greater mobility in its absence. The oxidative state of the active site Cys149 residue is regulated by NAD+ binding, because this residue is found oxidized in the absence of dinucleotide. The distance between Cys149 and His176 decreases upon NAD binding and Cys149 remains in a reduced state when NAD+ is bound, cofactor binding and active site structures, catalytic mechanism, overview [Baker 2014]; physiological function (the enzyme plays a central role in glycolysis, and nonglycolytic processes such as nuclear RNA transport, DNA replication/repair, membrane fusion and cellular apoptosis) [Baker 2014]
Localisation in Bos taurus: plasma membrane (the enzyme reversibly interacts with a protease-sensitive plasma membrane-specific protein of rad outer segments) [Hsu 1990]; cytosol [Kocha 1989, Kuravsky 2007]; plasma membrane neuronal [Laschet 2004]; nucleus [Kuravsky 2007]
Source tissue in Bos taurus: eye (rod outer segment) [Hsu 1990]; brain [Kocha 1989]; heart [Kocha 1989]; muscle [Kocha 1989, Harris 1976]; liver [Heinz 1970]; cerebral cortex [Laschet 2004]; sperm [Kuravsky 2007]; eye [Baker 2014]; photoreceptor [Baker 2014]; retina [Baker 2014]
Subunits in Bos taurus: x * 38000, SDS-PAGE [Hsu 1990]; tetramer (4 * 35000, SDS-PAGE) [Kocha 1989]; homotetramer (4 * 36000, SDS-PAGE) [Baker 2014]; structure analysis, overview. Dual side-chain conformations are observed in Ser207 in subunits of O, Q, and R of the bGAPDH(NAD)3 [Baker 2014]
Molecular weight in Bos taurus: 38000 Da (x * 38000, SDS-PAGE) [Hsu 1990]; 35000 Da (4 * 35000, SDS-PAGE) [Kocha 1989]; 142000 Da (gel filtration) [Kocha 1989, Heinz 1970]; 150000 Da (gel filtration) [Baker 2014]
pH optimum in Bos taurus: 7 (reduction of 3-phospho-D-glyceroyl phosphate, triethanolamine buffer) [Heinz 1970]; 7.4-8.1 (reduction of 1,3-diphosphogycerate, Tris buffer) [Heinz 1970]; 7.8-8.1 (oxidation of D-glyceraldehyde 3-phosphate, Tris buffer and triethanolamine buffer) [Heinz 1970]; 8.5 (oxidation of D-glyceraldehyde 3-phosphate, glycine buffer) [Heinz 1970]
Crystal structure in Bos taurus: crystalline enzyme does not contain NAD+ [Heinz 1970]; purified native tetrameric enzyme with either three or four bound NAD+ molecules, bGAPDH can be crystallized directly from isotonic extracts of ROS, X-ray diffraction structure determination and analysis at 1.93 A and 1.54 A resolution, respectively, molecular replacement using the coordinates of one monomer of rabbit-muscle GAPDH, PDB ID 1J0X, without ligand and water to search the initial model, modelling [Baker 2014]
Purification in Bos taurus: hydrophobic chromatography on immobilized colchicine [Kocha 1989]; native enzyme from bovine retinas using NAD+-agarose affinity chromatography [Baker 2014]
Application in Bos taurus: drug development (GAPDH is an important drug target) [Baker 2014]
Natural substrates and products in Rattus norvegicus: plays a role in microtubule dynamics in the early secretory pathway [Tisdale 2002]; D-glyceraldehyde 3-phosphate + phosphate + NAD+ -> 3-phospho-D-glyceroyl phosphate + NADH + H+ [Welch 2006, Qvit 2016]
Substrates and products in Rattus norvegicus: D-glyceraldehyde 3-phosphate + phosphate + NAD+ -> 3-phospho-D-glyceroyl phosphate + NADH [Ryzlak 1988, Tso 1985, Gafni 1984, Nagradova 1978, Harris 1976]; arsenate + GSH + NAD+ + glyceraldehyde 3-phosphate -> arsenite + ? [Gregus 2005]; D-glyceraldehyde 3-phosphate + phosphate + NAD+ -> 3-phospho-D-glyceroyl phosphate + NADH + H+ [Shalova 2007, Blatnik 2008a, Barbini 2007]
Cofactors in Rattus norvegicus: NAD+ [Ryzlak 1988, Tso 1985, Gafni 1984, Nagradova 1978, Harris 1976, Shalova 2007, Blatnik 2008a, Barbini 2007, Qvit 2016]; NADH [Welch 2006]
Inhibitors (-) in Rattus norvegicus: ADP (moderately inhibits arsenate reductase activity) [Gregus 2005]; ATP (moderately inhibits arsenate reductase activity) [Gregus 2005]; Koningic acid (inhibits arsenate reductase activity and activity with D-glyceraldehyde 3-phosphate, phosphate and NAD+) [Gregus 2005]; NADH (strongly inhibits arsenate reductase activity) [Gregus 2005]; not inhibited by thiorphan and lipopolysaccharide [Shalova 2007]; fumarate (inactivation of GAPDH by fumarate in vitro correlates with formation of S-(2-succinyl)cysteine, in diabetic compared with control rats fumarate and S-(2-succinyl)cysteine concentration increase approximately 5fold, accompanied by an about 25% decrease in GAPDH specific activity) [Blatnik 2008a]; S-(2-succinyl)cysteine (chemical modification by S-(2-succinyl)cysteine causes irreversible inactivation of glyceraldehyde-3-phosphate dehydrogenase in vitro. In diabetic rats, succination of GAPDH is increased in muscle, and the extent of succination correlates strongly with the decrease in specific activity of the enzyme) [Blatnik 2008b]; alpha-chlorohydrin (the contraceptive activity of alpha-chlorohydrin and its apparent specificity for the sperm isoform in vivo are likely to be due to differences in metabolism to 3-chlorolactaldehyde in spermatozoa and somatic cells) [Frayne 2009]; either treatment with psiGAPDH or direct phosphorylation of GAPDH by deltaPKC decreased GAPDH tetramerization, which corresponded to reduced GAPDH glycolytic activity in vitro and ex vivo. Oxidative stress inhibits the protective GAPDH-mediated elimination of damaged mitochondria. Rational design of a peptide based on homology between deltaPKC and GAPDH [Qvit 2016]; pseudo-GAPDH (psiGAPDH peptide, an inhibitor of psiPKC-mediated GAPDH phosphorylation that does not inhibit the phosphorylation of other deltaPKC substrates. psiGAPDH peptide is also an inhibitor of GAPDH oligomerization and thus an inhibitor of GAPDH glycolytic activity. psiGAPDH peptide treatment causes damage in an ex vivo model of myocardial infarction) [Qvit 2016]
Function in Rattus norvegicus: physiological function (glyceraldehyde-3-phosphate dehydrogenase (GAPDH) is a glycolytic enzyme that catalyzes the conversion of glyceraldehyde 3-phosphate to 1,3-diphosphoglycerate. Glyceraldehyde-3-phosphate dehydrogenase (GAPDH) has a non-catalytic (thus a noncanonical) role in inducing mitochondrial elimination under oxidative stress. Phosphorylation of GAPDH by delta protein kinase C (deltaPKC) inhibits the GAPDH-dependent mitochondrial elimination. deltaPKC phosphorylation of GAPDH correlates with increased cell injury following oxidative stress, suggesting that inhibiting GAPDH phosphorylation decreases cell injury) [Qvit 2016]
Localisation in Rattus norvegicus: mitochondrion [Ryzlak 1988, Qvit 2016]; cytosol [Tisdale 2002, Gregus 2005, Qvit 2016]; membrane (membrane proteins extracted from rat heart) [Dhar-Chowdhury 2005]; flagellum (fibrous sheath of the sperm flagellum) [Welch 2006]; cytoplasm (cytoplasmic expression is elevated in apoptosis and proliferation) [Barbini 2007]; nucleus (nuclear expression of GAPDH increases in apoptosis) [Barbini 2007]; cytoplasm (O-GlcNAcylation at residue T227 interrupts the hydrophobic interfaces formed between the enzyme monomers in its terameric state and allows for nucleic translocation of the cytoplasmic enzyme) [Park 2009]; nucleus (O-GlcNAcylation at residue T227 interrupts the hydrophobic interfaces formed between the enzyme monomers in its terameric state and allows for nucleic translocation of the cytoplasmic enzyme) [Park 2009]
Source tissue in Rattus norvegicus: liver [Ryzlak 1988, Tisdale 2002, Gregus 2005]; muscle [Gafni 1984, Harris 1976, Blatnik 2008a]; muscle (skeletal muscle) [Nagradova 1978]; heart [Dhar-Chowdhury 2005, Qvit 2016]; COS7L cells are used for transfection [Dhar-Chowdhury 2005]; myocyte (ventricular myocytes isolated from adult Sprague-Dawley rats) [Dhar-Chowdhury 2005]; testis [Welch 2006]; brain cortex [Shalova 2007]; cerebellum [Shalova 2007]; hepatocyte [Barbini 2007]; sperm [Frayne 2009]
Post-translational modification in Rattus norvegicus: phosphoprotein (phosphorylated by protein kinase Ciota /lambda) [Tisdale 2002]; O-GlcNAcylation at residue T227 interrupts the hydrophobic interfaces formed between the enzyme monomers in its terameric state and allows for nucleic translocation of the cytoplasmic enzyme [Park 2009]; phosphoprotein (phosphorylation of GAPDH by delta protein kinase C (deltaPKC). When deltaPKC is inactive, its GAPDH-docking site may be occupied by a pseudo-GAPDH (psiGAPDH) site, a GAPDH-like sequence that mimics the deltaPKC-binding site on GAPDH, overview) [Qvit 2016]
Variants in Rattus norvegicus: T227A (mutation at site of O-GlcNAcylation. Mutation induces the cytoplasmic accumulation of glyceraldehyde 3-phosphate dehydrogenase) [Park 2009]
Subunits in Rattus norvegicus: tetramer (either treatment with psiGAPDH or direct phosphorylation of GAPDH by deltaPKC decreased GAPDH tetramerization, which corresponded to reduced GAPDH glycolytic activity in vitro and ex vivo) [Qvit 2016]
Molecular weight in Rattus norvegicus: unusually low His content compared to other mammalian muscle acetaldehyde phosphate dehydrogenases [Nagradova 1978]; 37000 Da (endogenously expressed in COS7L cells, immunoblot) [Dhar-Chowdhury 2005]
pH optimum in Rattus norvegicus: 7.4 (assay at) [Qvit 2016]
Temperature optimum in Rattus norvegicus: 37 °C (assay at) [Qvit 2016]
Thermal stability in Rattus norvegicus: 43 °C (30 min, 50% inactivation, irreversible) [Gafni 1984]
Crystal structure in Rattus norvegicus: structure determination by formation of soluble recombinant rat sperm glyceraldehyde-3-phosphate dehydrogenase as a heterotetramer with the Escherichia coli glyceraldehyde-3-phosphate dehydrogenase in a ratio of 1:3. Refinement to 2.2 A for the holo enzyme, to 2.4 A for the complex with glyceraldehyde 3-phosphate. Glyceraldehyde 3-phosphate binds in the Ps pocket in the active site of the sperm enzyme subunit in the presence of NAD [Frayne 2009]
Cloning in Rattus norvegicus: the rat cDNA library is cloned in the target vector pTRG, Escherichia coli is used as a reporter strain [Dhar-Chowdhury 2005]; expression in INS-1 cells [Park 2009]; sequence comparisons [Qvit 2016]
Purification in Rattus norvegicus: radiommunoprecipitation with protein agarose A/G bead [Blatnik 2008a]
Application in Rattus norvegicus: medicine (in diabetic rats, modification of GAPDH by S-(2-succinyl)cysteine is increased in muscle, and the extent of succination correlates strongly with the decrease in specific activity of the enzyme) [Blatnik 2008b]
Natural substrates and products in Trypanosoma cruzi: D-glyceraldehyde 3-phosphate + phosphate + NAD+ -> 3-phospho-D-glyceroyl phosphate + NADH + H+ [Guido 2010, Reis 2013]
Substrates and products in Trypanosoma cruzi: D-glyceraldehyde 3-phosphate + phosphate + NAD+ -> 3-phospho-D-glyceroyl phosphate + NADH [Kendall 1988, Pereira 2008, Freitas 2009, Guido 2010]; D-glyceraldehyde 3-phosphate + phosphate + NAD+ <=> 3-phospho-D-glyceroyl phosphate + NADH + H+ [Wiggers 2007]; D-glyceraldehyde 3-phosphate + phosphate + NAD+ -> 3-phospho-D-glyceroyl phosphate + NADH + H+ [Cardoso 2008]
Cofactors in Trypanosoma cruzi: NAD+ [Kendall 1988, Cardoso 2008, Pereira 2008, Guido 2010, Reis 2013]; NAD+ (dependent) [Wiggers 2007]
Activators (+) in Trypanosoma cruzi: DMSO (activity is increased about 2fold in the presence of 5% DMSO (v/v)) [Wiggers 2007]; methanol (activity is increased about 6fold in the presence of 5% methanol (v/v)) [Wiggers 2007]
Inhibitors (-) in Trypanosoma cruzi: 2-(dodec-1-en-1-yl)-6-hydroxybenzoic acid (inhibition is not reversed or prevented by addition of Triton X-100. Noncompetitive with respect to both substrate and cofactor) [Pereira 2008]; 2-pentadecyl-6-hydroxybenzoic acid (inhibition is not reversed or prevented by addition of Triton X-100. Noncompetitive with respect to both substrate and cofactor) [Pereira 2008]; (8E,11E)-C15:2-anacardic acid [Freitas 2009]; (8E,11E,14E)-C15:3-anacardic acid [Freitas 2009]; (E)-2-hydroxy-6-(pentadec-8-en-1-yl)benzoic acid [Freitas 2009]; guajaverin (molecular docking studies. Guajaverin is stabilized by five hydrogen bonds with the amino acids Ser165, Thr226, Arg249, Ser134, and Glu336) [Freitas 2009]; mangiferin [Freitas 2009]; quercetin (molecular docking studies. Quercetin is stabilized by two hydrogen bonds with the amino acids Ala198 and Pro253) [Freitas 2009]; tiliroside (molecular docking studies. Tiliroside is stabilized by four hydrogen bonds with the amino acids Cys166, Ser134, and Ser110) [Freitas 2009]; (3-[(4-nitrophenoxy)carbonyl]but-3-en-1-yl)phosphonic acid [Reis 2013]; 3-(p-nitrophenoxycarboxyl)-3-ethylene propyl dihydroxyphosphinate (propyl dihydroxyphosphonate analogue of substrate glyceraldehyde 3-phosphate. The energy profiles correspond to the nucleophilic attack of Cys166 on the atom C1 of the carbonyl group of the inhibitor. The barrier for the inhibition reaction is lower than that observed for a natural substrate) [Reis 2013]
Ki in Trypanosoma cruzi: 0.002 mM for 2-pentadecyl-6-hydroxybenzoic acid (pH 8.9, 25°C, substrate D-glyceraldehyde 3-phosphate) [Pereira 2008]; 0.004 mM for 2-(dodec-1-en-1-yl)-6-hydroxybenzoic acid (pH 8.9, 25°C, substrate D-glyceraldehyde 3-phosphate) [Pereira 2008]; 0.004 mM for 2-pentadecyl-6-hydroxybenzoic acid (pH 8.9, 25°C, substrate NAD+) [Pereira 2008]; 0.005 mM for 2-(dodec-1-en-1-yl)-6-hydroxybenzoic acid (pH 8.9, 25°C, substrate NAD+) [Pereira 2008]
IC50 in Trypanosoma cruzi: 0.028 mM for 2-pentadecyl-6-hydroxybenzoic acid (pH 8.9, 25°C) [Pereira 2008]; 0.055 mM for 2-(dodec-1-en-1-yl)-6-hydroxybenzoic acid (pH 8.9, 25°C) [Pereira 2008]; 0.038 mM for (8E,11E,14E)-C15:3-anacardic acid (pH 7.5, 25°C) [Freitas 2009]; 0.046 mM for tiliroside (pH 7.5, 25°C) [Freitas 2009]; 0.069 mM for (8E,11E)-C15:2-anacardic acid (pH 7.5, 25°C) [Freitas 2009]; 0.14 mM for guajaverin (pH 7.5, 25°C) [Freitas 2009]; 0.142 mM for quercetin (pH 7.5, 25°C) [Freitas 2009]; 0.149 mM for mangiferin (pH 7.5, 25°C) [Freitas 2009]; 0.161 mM for (8E)-C15:1-anacardic acid (pH 7.5, 25°C) [Freitas 2009]
KM in Trypanosoma cruzi: 0.0102 mM for D-glyceraldehyde 3-phosphate (in the presence of 5% (v/v) methanol, in TEA-HCl buffer (pH 7.5) at 25°C) [Wiggers 2007]; 0.0102 mM for D-glyceraldehyde 3-phosphate (in the presence of 5% (v/v) methanol) [Wiggers 2007]; 0.0108 mM for D-glyceraldehyde 3-phosphate (in the presence of 5% (v/v) DMSO, in TEA-HCl buffer (pH 7.5) at 25°C) [Wiggers 2007]; 0.0108 mM for D-glyceraldehyde 3-phosphate (in the presence of 5% (v/v) DMSO) [Wiggers 2007]; 0.0393 mM for D-glyceraldehyde 3-phosphate (in the absence of DMSO and methanol, in TEA-HCl buffer (pH 7.5) at 25°C) [Wiggers 2007]; 0.258 mM for NAD+ (free enzyme) [Cardoso 2008]; 0.425 mM for D-Glyceraldehyde-3-phosphate (free enzyme) [Cardoso 2008]; 0.5 mM for D-Glyceraldehyde-3-phosphate (GAPDH immobilized on an octyl silica column) [Cardoso 2008]; 0.674 mM for NAD+ (GAPDH immobilized on an octyl silica column) [Cardoso 2008]; 0.26 mM for NAD+ (free enzyme, at pH 7.5 and 25°C) [Guido 2010]; 0.26 mM for NAD+ (free enzyme,25°C, pH 8.6) [Guido 2010]; 0.42 mM for D-glyceraldehyde 3-phosphate (free enzyme, at pH 7.5 and 25°C) [Guido 2010]; 0.42 mM for D-glyceraldehyde 3-phosphate (free enzyme,25°C, pH 8.6) [Guido 2010]; 0.5 mM for D-glyceraldehyde 3-phosphate (immobilized enzyme reactor, at pH 7.5 and 25°C) [Guido 2010]; 0.5 mM for D-glyceraldehyde 3-phosphate (enzyme covalently immobilized onto an electrophoresis fused-silica capillary, 25°C, pH 8.6) [Guido 2010]; 0.67 mM for NAD+ (immobilized enzyme reactor, at pH 7.5 and 25°C) [Guido 2010]; 0.67 mM for NAD+ (enzyme covalently immobilized onto an electrophoresis fused-silica capillary, 25°C, pH 8.6) [Guido 2010]
kcat in Trypanosoma cruzi: 71.4 s-1 for D-glyceraldehyde 3-phosphate (in the absence of DMSO and methanol, in TEA-HCl buffer (pH 7.5) at 25°C) [Wiggers 2007]; 118 s-1 for D-glyceraldehyde 3-phosphate (in the presence of 5% (v/v) DMSO, in TEA-HCl buffer (pH 7.5) at 25°C) [Wiggers 2007]; 442 s-1 for D-glyceraldehyde 3-phosphate (in the presence of 5% (v/v) methanol, in TEA-HCl buffer (pH 7.5) at 25°C) [Wiggers 2007]
Storage in Trypanosoma cruzi: -80°C, triethanolamine (100 mM, pH 7.5), containing 1.0 mM beta-mercaptoethanol, 1.0 mM EDTA, 30 mM sodium arsenate heptahydrate, 1.0 mM phenylmethylsulfonyl fluoride, 50 mM NAD+, 1.0 mM pepstatin, 1.0 mM leupeptin, 0.5 M KCl, and glycerol 10% (v/v), 8 months, 1% loss of activity [Cardoso 2008]; 25°C, free enzyme in Tris-HCl (50 mM, pH 8.6), containing 1.0 mM beta-mercaptoethanol, 30 mM sodium arsenate heptahydrate, and 1.0 mM EDTA, 99% of the enzymatic activity is retained after 24 h and 57% after 120 h [Cardoso 2008]; 4°C, free enzyme in buffer 8, 55% of the enzymatic activity is retained after dialysis and after 48 h the calculated activity has fallen to 7% [Cardoso 2008]; 4°C, free enzyme in Tris-HCl (50 mM, pH 8.6), containing 1.0 mM beta-mercaptoethanol, 30 mM sodium arsenate heptahydrate, and 1.0 mM EDTA, 55% of the enzymatic activity is retained after dialysis and after 48 h the calculated activity has fallen to 25% [Cardoso 2008]
Crystal structure in Trypanosoma cruzi: hanging drop vapour diffusion method, enzyme in complex with the covalently bound GAP analogue, 3-(p-nitrophenoxycarboxyl)-3-ethylene propyl dihydroxyphosphonate, at an improved resolution of 2.0-2.5 A [Castilho 2003]; molecular dynamics simulations based on PDB entry 1K3T. The first stage of the reaction (oxidoreduction) takes place in the Pi site (energetically more favourable), with the formation of oxyanion thiohemiacetal and thioacylenzyme intermediates without acid-base assistance of His194. Residue Arg249 has an important role in the ability of the enzyme to bind the glyceraldehyde 3-phosphatesubstrate, which interacts with NAD+ and other important residues, such as Cys166, Glu109, Thr167, Ser247 and Thr226, in the GAPDH active site [Reis 2013]
Cloning in Trypanosoma cruzi: two genes for glyceraldehyde-3-phosphate dehydrogenase [Kendall 1988]
Substrates and products in Thermus thermophilus: D-glyceraldehyde 3-phosphate + N6-(2-carboxyethyl)-NAD+ + phosphate -> 3-phospho-D-glyceroyl phosphate + N6-(2-carboxyethyl)-NADH [Katayama 1984]; D-glyceraldehyde 3-phosphate + phosphate + NAD+ -> 3-phospho-D-glyceroyl phosphate + NADH [Katayama 1984, Oshima 1982, Fujita 1976]; D-glyceraldehyde 3-phosphate + poly(ethylene glycol)-bound NAD+ + phosphate -> 3-phospho-D-glyceroyl phosphate + poly(ethylene glycol)-bound NADH [Katayama 1984]; D-glyceraldehyde 3-phosphate + arsenate + NAD+ => 3-phospho-D-glyceroyl arsenate + NADH (the product arseno-3-phosphoglycerate is decomposed readily to 3-phosphoglycerate) [Oshima 1982]
Cofactors in Thermus thermophilus: N6-(2-carboxyethyl)-NAD+ (can replace NAD+ as cofactor) [Katayama 1984]; NAD+ (poly(ethylene glycol)-bound NAD+ can replace NAD+ as cofactor) [Katayama 1984]; NAD+ [Oshima 1982, Fujita 1976]
Metals and ions in Thermus thermophilus: (NH4)2SO4 (0.045 M, 10fold activation) [Oshima 1982, Fujita 1976]; CsCl (activates) [Oshima 1982, Fujita 1976]; K+ (KCl, activates) [Oshima 1982]; LiCl (activates) [Oshima 1982]; Na2SO4 (up to 5fold activation) [Oshima 1982, Fujita 1976]; NaCl (up to 5fold activation) [Oshima 1982]; NH4Cl (0.1 M, 25fold activation) [Oshima 1982, Fujita 1976]; CsCl (maximal activation: 20fold) [Fujita 1976]; K+ (maximal activation: 22fold) [Fujita 1976]; LiCl (maximal activation: 10fold) [Fujita 1976]
Activators (+) in Thermus thermophilus: acetone (activates) [Oshima 1982]; ethanol (30% v/v, 5fold activation) [Oshima 1982, Fujita 1976]; propan-1-ol (activates) [Fujita 1976]; propan-2-ol (activates) [Fujita 1976]; tetrabutylammonium chloride (50% activation) [Fujita 1976]
Inhibitors (-) in Thermus thermophilus: CdCl2 [Oshima 1982, Fujita 1976]; Cu2+ [Oshima 1982, Fujita 1976]; HgCl2 [Oshima 1982, Fujita 1976]; iodoacetamide [Oshima 1982]; iodoacetate [Oshima 1982]; Na2S4O6 [Oshima 1982]; Sodium tetrathionate [Oshima 1982]; iodoacetamide (0.5 mM, 9% inhibition) [Fujita 1976]; iodoacetate (0.2 mM, 67% inhibition) [Fujita 1976]; Na2S4O6 (0.1 mM, complete inhibition) [Fujita 1976]; NiCl2 [Fujita 1976]
KM in Thermus thermophilus: 0.00519 mM for NAD+ [Katayama 1984]; 0.0102 mM for N6-(2-carboxyethyl)-NAD+ [Katayama 1984]; 0.0386 mM for NAD+ (poly(ethylene glycol)-bound) [Katayama 1984]; 0.1 mM for NAD+ [Oshima 1982, Fujita 1976]; 0.3 mM for D-glyceraldehyde 3-phosphate [Oshima 1982, Fujita 1976]
Specific activity in Thermus thermophilus: 5.4 µmol/min/mg (crystalline enzyme) [Oshima 1982]; 5.4 µmol/min/mg [Fujita 1976]
Subunits in Thermus thermophilus: tetramer (4 * 33500, SDS-PAGE) [Oshima 1982]; tetramer (4 * 33700, SDS-PAGE) [Fujita 1976]
Molecular weight in Thermus thermophilus: 33500 Da (4 * 33500, SDS-PAGE) [Oshima 1982]; 33700 Da (4 * 33700, SDS-PAGE) [Fujita 1976]; 128000 Da (equilibrium sedimentation) [Fujita 1976]; 135000 Da (gel filtration) [Fujita 1976]
pH optimum in Thermus thermophilus: 8.3 [Oshima 1982, Fujita 1976]
pH range in Thermus thermophilus: 7-8.8 (pH 7.0: about 55% of maximal activity, pH 8.8: about 95% of maximal activity) [Fujita 1976]
Thermal stability in Thermus thermophilus: 90 °C (slow inactivation) [Oshima 1982]; 85 °C (pH 8.5, protein concentration 2.1 mg/ml, 10 min, stable) [Fujita 1976]; 90 °C (pH 8.5, protein concentration 2.1 mg/ml, 10 min, about 20% loss of acticity) [Fujita 1976]; 95 °C (pH 8.5, protein concentration 2.1 mg/ml, 10 min, about 85% loss of acticity) [Fujita 1976]
Stability in Thermus thermophilus: 1% SDS, fully active [Oshima 1982]; 8 M urea, 40% inactivation [Oshima 1982, Fujita 1976]; repeated freezing and thawing brings about 10-20% inactivation [Fujita 1976]
Storage in Thermus thermophilus: -20°C, stable for at least 2 years [Oshima 1982, Fujita 1976]

Enzyme: EC 1.2.1.12: glyceraldehyde-3-phosphate dehydrogenase (phosphorylating).
Protein in Bos taurus: studied in [Hsu 1990, Kocha 1989, Harris 1976, Heinz 1970, Laschet 2004, Kuravsky 2007]; GAPDHS (Q2KJE5) [Baker 2014]
Names used in Bos taurus: GAPDH [Laschet 2004, Baker 2014]; GAPD (somatic isoenzyme of glyceraldehyde-3-phosphate dehydrogenase) [Kuravsky 2007]; GAPDS (sperm-specific isoenzyme of glyceraldehyde-3-phosphate dehydrogenase) [Kuravsky 2007]; glyceraldehyde-3-phosphate dehydrogenase [Baker 2014]
Protein in Rattus norvegicus: studied in [Ryzlak 1988, Tso 1985, Gafni 1984, Nagradova 1978, Harris 1976, Tisdale 2002, Gregus 2005, Shalova 2007, Blatnik 2008a, Barbini 2007]; a two-hybrid interaction assay is performed, using as bait the mouse Kir6.2 C terminus, for the screening a rat heart cDNA library is used [Dhar-Chowdhury 2005]; Sprague-Dawley rat [Welch 2006]; diabetic rat [Blatnik 2008b]; Gapdh (P04797) [Park 2009, Qvit 2016]; Gapdhs (Q9ESV6) [Frayne 2009]
Names used in Rattus norvegicus: GAPDH [Tisdale 2002, Dhar-Chowdhury 2005, Shalova 2007, Blatnik 2008a, Barbini 2007, Qvit 2016]; glyceraldehyde-3-phosphate dehydrogenase [Dhar-Chowdhury 2005, Welch 2006, Qvit 2016]; GAPDS [Welch 2006]; D-glyceraldehyde-3-phosphate dehydrogenase [Blatnik 2008a]; D-glyceraldehyde-3-phosphate: NAD+ oxidoreductase (phosphorylating) [Barbini 2007]
Protein in Trypanosoma cruzi: studied in [Kendall 1988, Castilho 2003, Wiggers 2007, Cardoso 2008, Pereira 2008]; P22513 [Freitas 2009, Guido 2010, Reis 2013]
Names used in Trypanosoma cruzi: GAPDH [Castilho 2003, Wiggers 2007, Cardoso 2008, Guido 2010, Reis 2013]; glyceraldehyde-3-phosphate dehydrogenase [Castilho 2003]
Protein in Thermus thermophilus: studied in [Katayama 1984, Oshima 1982, Fujita 1976]

References:
[Hsu 1990] Hsu, S.C.; Molday, R.S. Glyceraldehyde-3-phosphate dehydrogenase is a major protein associated with the plasma membrane of retinal photoreceptor outer segments (1990), J. Biol. Chem., 265, 13308-13313.
[Kocha 1989] Kocha, T.; Fukuda, T.; Isobe, T.; Okuyama, T. Specific purification of glyceraldehyde-3-phosphate dehydrogenase by hydrophobic chromatography on immobilized colchicine (1989), Biochim. Biophys. Acta, 991, 56-61.
[Kendall 1988] Kendall, G.; Ashall, F.; Miles, M.A.; Kelly, J.M. Genes encoding glyceraldehyde-3-phosphate dehydrogenase in Trypanosoma cruzi (1988), Biochem. Soc. Trans., 16, 1067.
[Ryzlak 1988] Ryzlak, M.T.; Pietruszko, R. Heterogeneity of glyceraldehyde-3-phosphate dehydrogenase from human brain (1988), Biochim. Biophys. Acta, 954, 309-324.
[Tso 1985] Tso, J.Y.; Sun, X.H.; Kao, T.h.; Reece, K.S.; Wu, R. Isolation and characterization of rat and human glyceraldehyde-3-phosphate dehydrogenase cDNAs: genomic complexity and molecular evolution of the gene (1985), Nucleic Acids Res., 13, 2485-2502.
[Katayama 1984] Katayama, N.; Hayakawa, K.; Urabe, I.; Okada, H. Kinetic properties of N6-(2-carboxyethyl)-NAD(H) and poly(ethylene glycol)-bound NAD(H) for alcohol, lactate, malate and glyceraldehyde-3-phosphate dehydrogenase from different organisms (1984), Enzyme Microb. Technol., 6, 538-542.
[Gafni 1984] Gafni, A. Age-related effects on subunit interactions in rat muscle glyceraldehyde-3-phosphate dehydrogenase (1984), Curr. Top. Cell. Regul., 24, 273-285.
[Oshima 1982] Oshima, T.; Fujita, S.C.; Imahori, K. Glyceraldehyde-3-phosphate dehydrogenase from Thermus thermophilus (1982), Methods Enzymol., 89, 335-340.
[Nagradova 1978] Nagradova, N.K.; Safronova, M.I.; Baratova, L.A.; Belianova, L.P. Structural studies on glyceraldehyde-phosphate dehydrogenase from rat skeletal muscle (1978), Biochim. Biophys. Acta, 532, 1-5.
[Harris 1976] Harris, J.I.; Waters, M. Glyceraldehyde-3-phosphate dehydrogenase (1976), The Enzymes, 3rd Ed. (Boyer, P. D. , ed. ), 13, 1-49.
[Fujita 1976] Fujita, S.C.; Oshima, T.; Imahori, K. Purification and properties of D-glyceraldehyde-3-phosphate dehydrogenase from an extreme thermophile, Thermus thermophilus strain HB 8 (1976), Eur. J. Biochem., 64, 57-68.
[Heinz 1970] Heinz, F.; Kulbe, K.D. Glyceraldehydephosphate dehydrogenase from liver. I. Isolation and characterization of the bovine liver enzyme (1970), Hoppe-Seyler's Z. Physiol. Chem., 351, 249-262.
[Castilho 2003] Castilho, M.S.; Pavao, F.; Oliva, G.; Ladame, S.; Willson, M.; Perie, J. Evidence for the two phosphate binding sites of an analogue of the thioacyl intermediate for the Trypanosoma cruzi glyceraldehyde-3-phosphate dehydrogenase-catalyzed reaction, from its crystal structure (2003), Biochemistry, 42, 7143-7151.
[Tisdale 2002] Tisdale, E.J. Glyceraldehyde-3-phosphate dehydrogenase is phosphorylated by protein kinase Ciota /lambda and plays a role in microtubule dynamics in the early secretory pathway (2002), J. Biol. Chem., 277, 3334-3341.
[Laschet 2004] Laschet, J.J.; Minier, F.; Kurcewicz, I.; Bureau, M.H.; Trottier, S.; Jeanneteau, F.; Griffon, N.; Samyn, B.; Van Beeumen, J.; Louvel, J.; Sokoloff, P.; Pumain, R. Glyceraldehyde-3-phosphate dehydrogenase is a GABAA receptor kinase linking glycolysis to neuronal inhibition (2004), J. Neurosci., 24, 7614-7622.
[Gregus 2005] Gregus, Z.; Nemeti, B. The glycolytic enzyme glyceraldehyde-3-phosphate dehydrogenase works as an arsenate reductase in human red blood cells and rat liver cytosol (2005), Toxicol. Sci., 5, 859-869.
[Dhar-Chowdhury 2005] Dhar-Chowdhury, P.; Harrell, M.D.; Han, S.Y.; Jankowska, D.; Parachuru, L.; Morrissey, A.; Srivastava, S.; Liu, W.; Malester, B.; Yoshida, H.; Coetzee, W.A. The glycolytic enzymes, glyceraldehyde-3-phosphate dehydrogenase, triose-phosphate isomerase, and pyruvate kinase are components of the K(ATP) channel macromolecular complex and regulate its function (2005), J. Biol. Chem., 280, 38464-38470.
[Welch 2006] Welch, J.E.; Barbee, R.R.; Magyar, P.L.; Bunch, D.O.; OBrien, D.A. Expression of the spermatogenic cell-specific glyceraldehyde 3-phosphate dehydrogenase (GAPDS) in rat testis (2006), Mol. Reprod. Dev., 73, 1052-1060.
[Wiggers 2007] Wiggers, H.J.; Cheleski, J.; Zottis, A.; Oliva, G.; Andricopulo, A.D.; Montanari, C.A. Effects of organic solvents on the enzyme activity of Trypanosoma cruzi glyceraldehyde-3-phosphate dehydrogenase in calorimetric assays (2007), Anal. Biochem., 370, 107-114.
[Cardoso 2008] Cardoso, C.L.; de Moraes, M.C.; Guido, R.V.; Oliva, G.; Andricopulo, A.D.; Wainer, I.W.; Cass, Q.B. The development of an immobilized enzyme reactor containing glyceraldehyde-3-phosphate dehydrogenase from Trypanosoma cruzi: the effect of species specific differences on the immobilization (2008), Analyst, 133, 93-99.
[Kuravsky 2007] Kuravsky, M.L.; Muronetz, V.I. Somatic and sperm-specific isoenzymes of glyceraldehyde-3-phosphate dehydrogenase: comparative analysis of primary structures and functional features (2007), Biochemistry, 72, 744-749.
[Shalova 2007] Shalova, I.N.; Cechalova, K.; Rehakova, Z.; Dimitrova, P.; Ognibene, E.; Caprioli, A.; Schmalhausen, E.V.; Muronetz, V.I.; Saso, L. Decrease of dehydrogenase activity of cerebral glyceraldehyde-3-phosphate dehydrogenase in different animal models of Alzheimers disease (2007), Biochim. Biophys. Acta, 1770, 826-832.
[Blatnik 2008a] Blatnik, M.; Frizzell, N.; Thorpe, S.R.; Baynes, J.W. Inactivation of glyceraldehyde-3-phosphate dehydrogenase by fumarate in diabetes: formation of S-(2-succinyl)cysteine, a novel chemical modification of protein and possible biomarker of mitochondrial stress (2008), Diabetes, 57, 41-49.
[Barbini 2007] Barbini, L.; Rodriguez, J.; Dominguez, F.; Vega, F. Glyceraldehyde-3-phosphate dehydrogenase exerts different biologic activities in apoptotic and proliferating hepatocytes according to its subcellular localization (2007), Mol. Cell. Biochem., 300, 19-28.
[Blatnik 2008b] Blatnik, M.; Thorpe, S.R.; Baynes, J.W. Succination of proteins by fumarate: mechanism of inactivation of glyceraldehyde-3-phosphate dehydrogenase in diabetes (2008), Ann. N. Y. Acad. Sci., 1126, 272-275.
[Park 2009] Park, J.; Han, D.; Kim, K.; Kang, Y.; Kim, Y. O-GlcNAcylation disrupts glyceraldehyde-3-phosphate dehydrogenase homo-tetramer formation and mediates its nuclear translocation (2009), Biochim. Biophys. Acta, 1794, 254-262.
[Pereira 2008] Pereira, J.M.; Severino, R.P.; Vieira, P.C.; Fernandes, J.B.; da Silva, M.F.; Zottis, A.; Andricopulo, A.D.; Oliva, G.; Correa, A.G. Anacardic acid derivatives as inhibitors of glyceraldehyde-3-phosphate dehydrogenase from Trypanosoma cruzi (2008), Bioorg. Med. Chem., 16, 8889-8895.
[Freitas 2009] Freitas, R.F.; Prokopczyk, I.M.; Zottis, A.; Oliva, G.; Andricopulo, A.D.; Trevisan, M.T.; Vilegas, W.; Silva, M.G.; Montanari, C.A. Discovery of novel Trypanosoma cruzi glyceraldehyde-3-phosphate dehydrogenase inhibitors (2009), Bioorg. Med. Chem., 17, 2476-2482.
[Frayne 2009] Frayne, J.; Taylor, A.; Cameron, G.; Hadfield, A.T. Structure of insoluble rat sperm glyceraldehyde-3-phosphate dehydrogenase (GAPDH) via heterotetramer formation with Escherichia coli GAPDH reveals target for contraceptive design (2009), J. Biol. Chem., 284, 22703-22712.
[Guido 2010] Guido, R.; Cardoso, C.; De Moraes, M.; Andricopulo, A.; Cass, Q.; Oliva, G. Structural insights into the molecular basis responsible for the effects of immobilization on the kinetic parameters of glyceraldehyde-3-phosphate dehydrogenase from Trypanosoma cruzi and human (2010), J. Braz. Chem. Soc., 21, 1845-1853.
[Reis 2013] Reis, M.; Alves, C.N.; Lameira, J.; Tunon, I.; Marti, S.; Moliner, V. The catalytic mechanism of glyceraldehyde 3-phosphate dehydrogenase from Trypanosoma cruzi elucidated via the QM/MM approach (2013), Phys. Chem. Chem. Phys., 15, 3772-3785.
[Qvit 2016] Qvit, N.; Joshi, A.U.; Cunningham, A.D.; Ferreira, J.C.; Mochly-Rosen, D. Glyceraldehyde-3-phosphate dehydrogenase (GAPDH) protein-protein interaction inhibitor reveals a non-catalytic role for GAPDH oligomerization in cell death (2016), J. Biol. Chem., 291, 13608-13621 .
[Baker 2014] Baker, B.Y.; Shi, W.; Wang, B.; Palczewski, K. High-resolution crystal structures of the photoreceptor glyceraldehyde 3-phosphate dehydrogenase (GAPDH) with three and four-bound NAD molecules (2014), Protein Sci., 23, 1629-1639 .